Caption: Schematic representation of putative metabolic pathways of cystatin genes involved in two major metabolic pathway (APD and PCD) under various abiotic stresses. AREB, ABA-responsive element binding protein; APD, Aberrant protein degradation; CP, Cysteine protease; MYB, Myeloblastosis family of transcription factor; PCD, Programmed cell death; RBOH, Respiratory burst oxidase homolog.
Paper: Molecular Characterization and Expression Profiling of Brachypodium distachyon L. Cystatin Genes Reveal High Evolutionary Conservation and Functional Divergence in Response to Abiotic Stress. Saminathan Subburaj, et al. Front Plant Sci. 2017;8:743. PMC5423411, F7
Pathway figure: Schematic representation of putative metabolic pathways of cystatin genes involved in two major metabolic pathway (APD and PCD) under various abiotic stresses
